Reaction: Phenylacetate 4-nitroanilide + H2O = 4-nitroaniline + phenyl acetate
Not balanced or not checked.
Compounds:
- Phenylacetate 4-nitroanilide (MNXM168881; sabiorkM:24889)
- H2O (WATER; mnx:WATER), H2O, charge 0, SMILES [H]O[H]
- 4-nitroaniline (MNXM2087; chebi:17064), C6H6N2O2, charge 0, SMILES NC1=CC=C([N+](=O)[O-])C=C1
- phenyl acetate (MNXM737266; chebi:8082), C8H8O2, charge 0, SMILES CC(=O)OC1=CC=CC=C1

The same reaction in each source database:
- SABIO-RK: H2O + Phenylacetate 4-nitroanilide = 2-Phenyl acetate + 4-Nitroaniline

Names: penicillin amidase
EC numbers: 3.5.1.11 (penicillin amidase)
Source identifiers: SABIO-RK 10065
MetaNetX MNXR144298
